testosterone isocaproate
Rattus norvegicus, Comparative Toxicogenomics Database, MeSH C086826

Effects on cell and tissue processes:
- [Testosterone results in increased abundance of [Testosterone Propionate co-treated with testosterone 17-phenylpropionate co-treated with testosterone isocaproate co-treated with testosterone decanoate]] which results in increased leukocyte migration involved in inflammatory response, in Myocardium (PMID 26199281)
